One subsystem of Richards2016 - Genome-scale metabolic reconstruction of Methanococcus maripaludis (iMR539) (BioModels BIOMD0000001099), a genome-scale metabolic model of Methanococcus maripaludis: 3 reactions and 1 gene.

1. L-Threonine:NAD+ oxidoreductase, EC 1.1.1.103
   L-Threonine + NAD → H+ + NADH + L-2-Amino-acetoacetate  (cytosol)

2. Succinyl-CoA:glycine C-succinyl-transferase(decarboxylating), EC 2.3.1.29, 2.3.1.37
   CoA + L-2-Amino-acetoacetate → Acetyl-CoA + Glycine  (cytosol)
   Genes: MMP1574

3. L-Ornithine ammonia-lyase(cyclizing), EC 4.3.1.12
   Ornithine → H+ + NH3 + L-Proline  (cytosol)

Subsystem: Threonine Degradation